Polyketide biosynthesis in Alternaria brassicicola (Dark leaf spot agent)

Class: Polyketide biosynthesis

Member: Terpene cyclase DEP1, gene DEP1, UniProt D2E9W6, EC 5.4.99.-
  Location: Membrane; Multi-pass membrane protein
  Function: Part of the gene cluster that mediates the biosynthesis of depudecin, a highly oxidized eleven-carbon linear polyketide that acts as a histone deacetylase (HDAC) inhibitor and makes a small contribution to pathogenesis (PubMed:19737099). The reducing polyketide synthase DEP5 is the central enzyme in depudecin biosynthesis by yielding the backbone polyketide chain (PubMed:19737099). The monooxygenases DEP2 and DEP4, as well as the uncharacterized protein DEP1, then act as tailoring enzymes to modify the intermediate polyketide chain into depudecin (PubMed:19737099).
  Evidence for the pathway: experimental (PMID:19737099)
Member: FAD-dependent monooxygenase DEP2, gene DEP2, UniProt D2E9W7, EC 1.-.-.-
  Cofactors: FAD
  Location: Membrane; Single-pass type I membrane protein
  Function: FAD-dependent monooxygenase; part of the gene cluster that mediates the biosynthesis of depudecin, a highly oxidized eleven-carbon linear polyketide that acts as a histone deacetylase (HDAC) inhibitor and makes a small contribution to pathogenesis (PubMed:19737099). The reducing polyketide synthase DEP5 is the central enzyme in depudecin biosynthesis by yielding the backbone polyketide chain (PubMed:19737099). The monooxygenases DEP2 and DEP4, as well as the uncharacterized protein DEP1, then act as tailoring enzymes to modify the intermediate polyketide chain into depudecin (PubMed:19737099).
  Evidence for the pathway: experimental (PMID:19737099)
Member: FAD-dependent monooxygenase DEP4, gene DEP4, UniProt D2E9W9, EC 1.-.-.-
  Cofactors: FAD
  Function: FAD-dependent monooxygenase; part of the gene cluster that mediates the biosynthesis of depudecin, a highly oxidized eleven-carbon linear polyketide that acts as a histone deacetylase (HDAC) inhibitor and makes a small contribution to pathogenesis (PubMed:19737099). The reducing polyketide synthase DEP5 is the central enzyme in depudecin biosynthesis by yielding the backbone polyketide chain (PubMed:19737099). The monooxygenases DEP2 and DEP4, as well as the uncharacterized protein DEP1, then act as tailoring enzymes to modify the intermediate polyketide chain into depudecin (PubMed:19737099).
  Evidence for the pathway: experimental (PMID:19737099)
Member: Reducing polyketide synthase DEP5, gene DEP5, UniProt D2E9X0, EC 2.3.1.-
  Function: Reducing polyketide synthase; part of the gene cluster that mediates the biosynthesis of depudecin, a highly oxidized eleven-carbon linear polyketide that acts as a histone deacetylase (HDAC) inhibitor and makes a small contribution to pathogenesis (PubMed:19737099). The reducing polyketide synthase DEP5 is the central enzyme in depudecin biosynthesis by yielding the backbone polyketide chain (PubMed:19737099). The monooxygenases DEP2 and DEP4, as well as the uncharacterized protein DEP1, then act as tailoring enzymes to modify the intermediate polyketide chain into depudecin (PubMed:19737099).
  Evidence for the pathway: experimental (PMID:19737099)
